A compound

Properties
  Formula: C22H17F4N3O2
  Exact mass: 431.1257
  Mol weight: 431.38

The compound described above: SB 228357
KEGG compound C11742

Cross-references
  PubChem: 13907
  ChEBI: 8979
  NIKKAJI: J1.060.588A
